Reaction: sucrose (MNXM1104180) [side 1] + H(+) (MNXM1) [side 1] + ADP (MNXM40333) [side 1] + phosphate (MNXM9) [side 1] = sucrose (MNXM1104180) [side 2] + ATP (MNXM3) [side 1] + H2O (WATER) [side 1]
Mass and charge balanced. Transport between compartments.

The same reaction in each source database:
- BiGG: ADP C10H12N5O10P2 [cytosol] + H+ [cytosol] + Phosphate [cytosol] + Sucrose C12H22O11 [cytosol] = ATP C10H12N5O13P3 [cytosol] + H2O H2O [cytosol] + Sucrose C12H22O11 [extracellular]
- BiGG: ADP C10H12N5O10P2 [cytosol] + H+ [cytosol] + Phosphate [cytosol] + Sucrose C12H22O11 [cytosol] = ATP C10H12N5O13P3 [cytosol] + H2O H2O [cytosol] + Sucrose C12H22O11 [periplasm]
- ModelSEED: H2O [inside] + ATP [inside] + Sucrose [outside] = ADP [inside] + Phosphate [inside] + H+ [inside] + Sucrose [inside]

Names: Sucrose transport in via ABC transport; Sucrose ABC transporter (periplasm); ATP phosphohydrolase (disaccharide-importing); 3.6.3.18-RXN.ce.metaexp.SUCROSE_SUCROSE; oligosaccharide-transporting ATPase
EC numbers: 3.6.3.18 (Transferred entry: 7.5.2.2)
Source identifiers: BiGG SUCRabc, BiGG SUCRabcpp_syn, ModelSEED rxn18575
MetaNetX MNXR188884
